Left side:
- (15Z,18Z,21Z,24Z)-triacontatetraenoyl-CoA [(15Z,18Z,21Z,24Z)-triacontatetraenoyl-CoA(4−)]: CHEBI:74287; formula C51H82N7O17P3S, charge -4; SMILES CCCCC/C=C\C/C=C\C/C=C\C/C=C\CCCCCCCCCCCCCC(=O)SCCNC(=O)CCNC(=O)[C@H](O)C(C)(C)COP(=O)([O-])OP(=O)([O-])OC[C@H]1O[C@@H](n2cnc3c(N)ncnc32)[C@H](O)[C@@H]1OP(=O)([O-])[O-]
- malonyl-CoA [malonyl-CoA(5−)]: CHEBI:57384; formula C24H33N7O19P3S, charge -5; SMILES CC(C)(COP(=O)([O-])OP(=O)([O-])OC[C@H]1O[C@@H](n2cnc3c(N)ncnc32)[C@H](O)[C@@H]1OP(=O)([O-])[O-])[C@@H](O)C(=O)NCCC(=O)NCCSC(=O)CC(=O)[O-]
- H(+) [hydron]: CHEBI:15378; formula H, charge 1; SMILES [H+]
Right side:
- 3-oxo-(17Z,20Z,23Z,26Z)-dotriacontatetraenoyl-CoA [(17Z,20Z,23Z,26Z)-3-oxodotriacontatetraenoyl-CoA(4−)]: CHEBI:74288; formula C53H84N7O18P3S, charge -4; SMILES CCCCC/C=C\C/C=C\C/C=C\C/C=C\CCCCCCCCCCCCCC(=O)CC(=O)SCCNC(=O)CCNC(=O)[C@H](O)C(C)(C)COP(=O)([O-])OP(=O)([O-])OC[C@H]1O[C@@H](n2cnc3c(N)ncnc32)[C@H](O)[C@@H]1OP(=O)([O-])[O-]
- CO2 [carbon dioxide]: CHEBI:16526; formula CO2, charge 0; SMILES O=C=O
- CoA [coenzyme A(4−)]: CHEBI:57287; formula C21H32N7O16P3S, charge -4; SMILES CC(C)(COP(=O)([O-])OP(=O)([O-])OC[C@H]1O[C@@H](n2cnc3c(N)ncnc32)[C@H](O)[C@@H]1OP(=O)([O-])[O-])[C@@H](O)C(=O)NCCC(=O)NCCS
Reaction SMILES (left to right): CCCCC/C=C\C/C=C\C/C=C\C/C=C\CCCCCCCCCCCCCC(=O)SCCNC(=O)CCNC(=O)[C@H](O)C(C)(C)COP(=O)([O-])OP(=O)([O-])OC[C@H]1O[C@@H](N2C=NC3=C2N=CN=C3N)[C@H](O)[C@@H]1OP(=O)([O-])[O-].CC(C)(COP(=O)([O-])OP(=O)([O-])OC[C@H]1O[C@@H](N2C=NC3=C2N=CN=C3N)[C@H](O)[C@@H]1OP(=O)([O-])[O-])[C@@H](O)C(=O)NCCC(=O)NCCSC(=O)CC(=O)[O-].[H+]>>CCCCC/C=C\C/C=C\C/C=C\C/C=C\CCCCCCCCCCCCCC(=O)CC(=O)SCCNC(=O)CCNC(=O)[C@H](O)C(C)(C)COP(=O)([O-])OP(=O)([O-])OC[C@H]1O[C@@H](N2C=NC3=C2N=CN=C3N)[C@H](O)[C@@H]1OP(=O)([O-])[O-].O=C=O.CC(C)(COP(=O)([O-])OP(=O)([O-])OC[C@H]1O[C@@H](N2C=NC3=C2N=CN=C3N)[C@H](O)[C@@H]1OP(=O)([O-])[O-])[C@@H](O)C(=O)NCCC(=O)NCCS
Status: approved, chemically balanced.

Enzymes curated in Swiss-Prot (4 proteins, 4 organisms):
- Homo sapiens (Human): ELOVL4, Very long chain fatty acid elongase 4 (Q9GZR5; physiological direction left-to-right; curator inference; PMID:23479632)
- Macaca fascicularis (Crab-eating macaque) (Cynomolgus monkey): ELOVL4, Very long chain fatty acid elongase 4 (Q95K73; physiological direction left-to-right; by similarity)
- Macaca mulatta (Rhesus macaque): ELOVL4, Very long chain fatty acid elongase 4 (Q3S8M4; physiological direction left-to-right; by similarity)
- Mus musculus (Mouse): Elovl4, Very long chain fatty acid elongase 4 (Q9EQC4; physiological direction left-to-right; curator inference; PMID:22158834)

Literature: PMID:22158834

These participants make up RHEA:36915: (15Z,18Z,21Z,24Z)-triacontatetraenoyl-CoA + malonyl-CoA + H(+) = 3-oxo-(17Z,20Z,23Z,26Z)-dotriacontatetraenoyl-CoA + CO2 + CoA
Gene Ontology function: GO:0009922 fatty acid elongase activity
Specific form of: a very-long-chain acyl-CoA + malonyl-CoA + H(+) = a very-long-chain 3-oxoacyl-CoA + CO2 + CoA (RHEA:32727)
